A human gene variant entry

Variations:
  mutations; OmimVar: 607213

Networks:
  DNA replication (nt06509)

Diseases:
  Meier-Gorlin syndrome (H01889)

Name of this variant: ORC6 mutation
KEGG variant 23594v1, Homo sapiens
Type: Loss of function
Gene: ORC6  origin recognition complex subunit 6

References:
  Shalev SA et al. Further insight into the phenotype associated with a mutation in the ORC6 gene, causing Meier-Gorlin syndrome 3. Am J Med Genet A 167A:607-11 (2015) doi:10.1002/ajmg.a.36906
